dnajb6b (ZFIN:ZDB-GENE-040426-1122)
Organism: Danio rerio
Type: Gene Ontology causal activity model

Annotated activities:
- dnajb6b acts causally upstream of or within skeletal muscle tissue development [PMID 25866181]
- dnajb6b acts causally upstream of or within negative regulation of response to endoplasmic reticulum stress [PMID 27642634]
- dnajb6b acts causally upstream of or within locomotory behavior [PMID 25866181]
- dnajb6b acts causally upstream of or within myofibril assembly [PMID 25866181]
- dnajb6b acts causally upstream of or within muscle attachment [PMID 22366786]
Other statements:
- dnajb6b (located in nuclear envelope) [PMID 27642634]